Organism: Cereibacter sphaeroides (strain ATCC 17023 / DSM 158 / JCM 6121 / CCUG 31486 / LMG 2827 / NBRC 12203 / NCIMB 8253 / ATH 2.4.1.) (Rhodobacter sphaeroides)

Member: Cyclic pyranopterin monophosphate synthase, gene moaC (RHOS4_05810), UniProt Q9ZFA6, EC 4.6.1.17
  (8S)-3',8-cyclo-7,8-dihydroguanosine 5'-triphosphate = cyclic pyranopterin phosphate + diphosphate [RHEA:49580]
  Function: Catalyzes the conversion of (8S)-3',8-cyclo-7,8-dihydroguanosine 5'-triphosphate to cyclic pyranopterin monophosphate (cPMP).
  Evidence for the pathway: by sequence model
Member: Molybdopterin synthase catalytic subunit, gene moaE (RHOS4_26870), UniProt Q53091, EC 2.8.1.12
  2 [molybdopterin-synthase sulfur-carrier protein]-C-terminal-Gly-aminoethanethioate + cyclic pyranopterin phosphate + H2O = molybdopterin + 2 [molybdopterin-synthase sulfur-carrier protein]-C-terminal Gly-Gly + 2 H(+) [RHEA:26333]
  Function: Converts molybdopterin precursor Z into molybdopterin. This requires the incorporation of two sulfur atoms into precursor Z to generate a dithiolene group. The sulfur is provided by MoaD (By similarity).

Pathway: molybdopterin biosynthesis (cofactor biosynthesis) in Cereibacter sphaeroides (strain ATCC 17023 / DSM 158 / JCM 6121 / CCUG 31486 / LMG 2827 / NBRC 12203 / NCIMB 8253 / ATH 2.4.1.) (Rhodobacter sphaeroides).
